MNXR203113: reaction in the MetaNetX namespace

Reaction: (3S,4S,5S)-3,4,5,6-tetrahydroxy-2-oxohexanoate (MNXM1411670) = 3-hydroxypyruvate (MNXM392) + L-glyceraldehyde (MNXM7478)
Mass and charge balanced.
Compounds:
- (3S,4S,5S)-3,4,5,6-tetrahydroxy-2-oxohexanoate (MNXM1411670; chebi:231435), C6H9O7, charge -1, SMILES O=C([O-])C(=O)[C@@H](O)[C@@H](O)[C@@H](O)CO
- 3-hydroxypyruvate (MNXM392; chebi:17180), C3H3O4, charge -1, SMILES O=C([O-])C(=O)CO
- L-glyceraldehyde (MNXM7478; chebi:27975), C3H6O3, charge 0, SMILES O=C[C@@H](O)CO

The same reaction in each source database:
- Rhea 80059: L-glyceraldehyde + 3-hydroxypyruvate = (3S,4S,5S)-3,4,5,6-tetrahydroxy-2-oxohexanoate
